Cold shock-like protein CspE (cspE, b0623, UniProt P0A972)

Organism: Escherichia coli K-12 MG1655
General function: transcription, DNA-templated

Gene Ontology
Function: cytoplasm; negative regulation of DNA-templated transcription, termination; poly(A) binding; RNA binding; RNA binding transcription antitermination factor activity; single-stranded DNA binding; transcription antitermination; transcription, DNA-templated